prephenate:NADP+ oxidoreductase(decarboxylating)
KEGG reaction R01730

## Equation
Prephenate + NADP+ <=> 3-(4-Hydroxyphenyl)pyruvate + CO2 + NADPH + H+

## Compounds
NADPH (C00005, C21H30N7O17P3)
NADP+ (C00006, C21H29N7O17P3)
CO2 (C00011, CO2)
H+ (C00080, H)
Prephenate (C00254, C10H10O6)
3-(4-Hydroxyphenyl)pyruvate (C01179, C9H8O4)

## Substrate-product pairs
NADPH / NADP+ (RC00001)
Prephenate / 3-(4-Hydroxyphenyl)pyruvate (RC00125)

## Pathways
Phenylalanine, tyrosine and tryptophan biosynthesis (map00400)
Metabolic pathways (map01100)
Biosynthesis of secondary metabolites (map01110)
Biosynthesis of amino acids (map01230)

## Modules
Tyrosine biosynthesis, chorismate => HPP => tyrosine (M00025)

## Enzymes
prephenate dehydrogenase (NADP+) (EC 1.3.1.13)

## Orthologs
prephenate dehydrogenase (NADP+) (TYR1, K00211): budding yeast TYR1

## Cross-references
RHEA: 21643
